Neomycin (part 1 of 2)
Mus musculus, Comparative Toxicogenomics Database, MeSH D009355

Neomycin results in increased expression of mRNA:
- Ccng2, Foxo1, Gadd45g, Inhba, Irs2, Klf2, Nog, Smad6, Smad9, Tgfb2 (PMID 30626089)
- Apaf1, Bax, Casp3, Casp9 (PMID 29292089)

Neomycin results in decreased expression of mRNA:
- Bcat1, Cth, Gpt2, Mthfd2, Psat1, Psph, Shmt2 (PMID 30626089)
- Bcl2 (PMID 29292089)

Neomycin results in increased expression of protein modified form:
- Casp3, Casp9, Mapk1, Mapk3 (PMID 29292089)

Neomycin results in decreased expression of protein:
- Bcl2 (PMID 29292089)
- Cdh1 (PMID 15953529)
- Nol3 (PMID 39667535)

Neomycin results in increased phosphorylation of protein:
- Creb1, Jun (PMID 39667535)

Neomycin results in decreased activity of protein:
- Ada (PMID 7853360)

Neomycin affects the cleavage of protein:
- Casp3 (PMID 23429292)

Neomycin results in increased cleavage of protein:
- Casp3 (PMID 39667535)

Neomycin affects the phosphorylation of protein:
- Rps6kb1 (PMID 16537399)

Interactions in context:
- [Vancomycin co-treated with Neomycin co-treated with Ampicillin co-treated with Metronidazole co-treated with Amphotericin B] results in decreased expression of ABCA1 mRNA (PMID 36464106)
- [Cephalothin co-treated with Neomycin] results in increased expression of ABCB11 mRNA (PMID 24657338)
- [Vancomycin co-treated with Neomycin co-treated with Ampicillin co-treated with Metronidazole co-treated with Amphotericin B] results in increased expression of ABCB11 mRNA (PMID 36464106)
- [Vancomycin co-treated with Neomycin co-treated with Ampicillin co-treated with Metronidazole co-treated with Amphotericin B] results in increased expression of ABCB1A mRNA (PMID 36464106)
- [Cephalothin co-treated with Neomycin] results in increased expression of ABCC2 mRNA (PMID 24657338)
- [Sodium Selenite results in increased abundance of Selenium] inhibits the reaction [[Vancomycin co-treated with Neomycin co-treated with Ampicillin co-treated with Metronidazole co-treated with Amphotericin B] results in increased expression of ABCC2 mRNA] (PMID 36464106)
- [Vancomycin co-treated with Neomycin co-treated with Ampicillin co-treated with Metronidazole co-treated with Amphotericin B] results in increased expression of ABCC2 mRNA (PMID 36464106)
- [Cephalothin co-treated with Neomycin] results in increased expression of ABCC3 mRNA (PMID 24657338)
- [Vancomycin co-treated with Neomycin co-treated with Ampicillin co-treated with Metronidazole co-treated with Amphotericin B] results in increased expression of ABCC3 mRNA (PMID 36464106)
- [Sodium Selenite results in increased abundance of Selenium] inhibits the reaction [[Vancomycin co-treated with Neomycin co-treated with Ampicillin co-treated with Metronidazole co-treated with Amphotericin B] results in increased expression of ABCG2 mRNA] (PMID 36464106)
- [Vancomycin co-treated with Neomycin co-treated with Ampicillin co-treated with Metronidazole co-treated with Amphotericin B] results in increased expression of ABCG2 mRNA (PMID 36464106)
- [Sodium Selenite results in increased abundance of Selenium] inhibits the reaction [[Vancomycin co-treated with Neomycin co-treated with Ampicillin co-treated with Metronidazole co-treated with Amphotericin B] results in decreased expression of ABCG5 mRNA] (PMID 36464106)
- [Vancomycin co-treated with Neomycin co-treated with Ampicillin co-treated with Metronidazole co-treated with Amphotericin B] results in decreased expression of ABCG5 mRNA (PMID 36464106)
- [Vancomycin co-treated with Metronidazole co-treated with Ampicillin co-treated with Neomycin] inhibits the reaction [bisphenol A results in decreased expression of ACACA protein] (PMID 37211107)
- [Vancomycin co-treated with Neomycin co-treated with Metronidazole co-treated with elemicin] results in increased expression of ACACA mRNA (PMID 34979169)
- [Vancomycin co-treated with Metronidazole co-treated with Ampicillin co-treated with Neomycin] inhibits the reaction [bisphenol A results in decreased expression of ACACB protein] (PMID 37211107)
- Tetrachlorodibenzodioxin inhibits the reaction [Neomycin results in decreased activity of ADA protein] (PMID 7853360)
- [Vancomycin co-treated with Neomycin co-treated with Metronidazole co-treated with elemicin] results in increased expression of ADIPOQ mRNA (PMID 34979169)
- peoniflorin inhibits the reaction [Neomycin results in increased expression of APAF1 mRNA] (PMID 29292089)
- peoniflorin inhibits the reaction [Neomycin results in increased expression of BAX mRNA] (PMID 29292089)
- peoniflorin inhibits the reaction [Neomycin results in decreased expression of BCL2 mRNA] (PMID 29292089)
- peoniflorin inhibits the reaction [Neomycin results in decreased expression of BCL2 protein] (PMID 29292089)
- BIX 01294 affects the reaction [Neomycin affects the cleavage of CASP3 protein] (PMID 23429292)
- NOL3 protein affects the reaction [Neomycin results in increased cleavage of CASP3 protein] (PMID 39667535)
- peoniflorin inhibits the reaction [Neomycin results in increased expression of CASP3 mRNA] (PMID 29292089)
- peoniflorin inhibits the reaction [Neomycin results in increased expression of CASP3 protein modified form] (PMID 29292089)
- peoniflorin inhibits the reaction [Neomycin results in increased expression of CASP9 mRNA] (PMID 29292089)
- peoniflorin inhibits the reaction [Neomycin results in increased expression of CASP9 protein modified form] (PMID 29292089)
- [Neomycin co-treated with Metronidazole co-treated with Ampicillin co-treated with Vancomycin] inhibits the reaction [Methamphetamine results in decreased expression of CLDN5 mRNA] (PMID 35390362)
- [Neomycin co-treated with Metronidazole co-treated with Ampicillin co-treated with Vancomycin] inhibits the reaction [Methamphetamine results in decreased expression of CLDN5 protein] (PMID 35390362)
- NOL3 protein affects the reaction [Neomycin results in increased phosphorylation of CREB1 protein] (PMID 39667535)
- [Ampicillin co-treated with Vancomycin co-treated with Neomycin co-treated with Metronidazole] inhibits the reaction [Dextran Sulfate results in increased expression of CSF2 protein] (PMID 31442584)
- [Ampicillin co-treated with Vancomycin co-treated with Neomycin co-treated with Metronidazole] results in decreased expression of CSF2 protein (PMID 31442584)
- Plant Oils inhibits the reaction [Neomycin results in decreased expression of CTH mRNA] (PMID 30626089)
- [Vancomycin co-treated with Neomycin co-treated with Cilastatin, Imipenem Drug Combination] inhibits the reaction [Doxorubicin results in increased expression of CXCL9 mRNA] (PMID 32068018)
- [Vancomycin co-treated with Neomycin co-treated with Cilastatin, Imipenem Drug Combination] inhibits the reaction [Nanotubes, Carbon promotes the reaction [Doxorubicin results in increased expression of CXCL9 mRNA]] (PMID 32068018)
- [Sodium Selenite results in increased abundance of Selenium] inhibits the reaction [[Vancomycin co-treated with Neomycin co-treated with Ampicillin co-treated with Metronidazole co-treated with Amphotericin B] results in decreased expression of CYP27A1 mRNA] (PMID 36464106)
- [Vancomycin co-treated with Neomycin co-treated with Ampicillin co-treated with Metronidazole co-treated with Amphotericin B] results in decreased expression of CYP27A1 mRNA (PMID 36464106)
- [Neomycin co-treated with Ampicillin co-treated with Vancomycin co-treated with Metronidazole] inhibits the reaction [Cadmium results in increased expression of CYP7A1 mRNA] (PMID 35934034)
- [Sodium Selenite results in increased abundance of Selenium] inhibits the reaction [[Vancomycin co-treated with Neomycin co-treated with Ampicillin co-treated with Metronidazole co-treated with Amphotericin B] results in decreased expression of CYP7A1 mRNA] (PMID 36464106)
- [Vancomycin co-treated with Metronidazole co-treated with Ampicillin co-treated with Neomycin] inhibits the reaction [bisphenol A results in increased expression of CYP7A1 protein] (PMID 37211107)
- [Vancomycin co-treated with Neomycin co-treated with Ampicillin co-treated with Metronidazole co-treated with Amphotericin B] results in decreased expression of CYP7A1 mRNA (PMID 36464106)
- [Vancomycin co-treated with Neomycin co-treated with Ampicillin co-treated with Metronidazole co-treated with Amphotericin B] results in decreased expression of CYP7B1 mRNA (PMID 36464106)
- [Cephalothin co-treated with Neomycin] results in decreased expression of CYP8B1 mRNA (PMID 24657338)
- [Sodium Selenite results in increased abundance of Selenium] inhibits the reaction [[Vancomycin co-treated with Neomycin co-treated with Ampicillin co-treated with Metronidazole co-treated with Amphotericin B] results in decreased expression of CYP8B1 mRNA] (PMID 36464106)
- [Vancomycin co-treated with Neomycin co-treated with Ampicillin co-treated with Metronidazole co-treated with Amphotericin B] results in decreased expression of CYP8B1 mRNA (PMID 36464106)
- [Sodium Selenite results in increased abundance of Selenium] inhibits the reaction [[Vancomycin co-treated with Neomycin co-treated with Ampicillin co-treated with Metronidazole co-treated with Amphotericin B] results in increased expression of FASN mRNA] (PMID 36464106)
- [Vancomycin co-treated with Neomycin co-treated with Ampicillin co-treated with Metronidazole co-treated with Amphotericin B] results in increased expression of FASN mRNA (PMID 36464106)
- [Vancomycin co-treated with Neomycin co-treated with Metronidazole] inhibits the reaction [elemicin results in increased expression of FASN mRNA] (PMID 34979169)
- [Cephalothin co-treated with Neomycin] results in increased expression of FGF15 mRNA (PMID 24657338)
- [Neomycin co-treated with Ampicillin co-treated with Vancomycin co-treated with Metronidazole] inhibits the reaction [Cadmium results in decreased expression of FGF15 mRNA] (PMID 35934034)
- [Neomycin co-treated with Ampicillin co-treated with Vancomycin co-treated with Metronidazole] inhibits the reaction [Cadmium results in decreased expression of FGF15 protein] (PMID 35934034)
- Plant Oils inhibits the reaction [Neomycin results in increased expression of FOXO1 mRNA] (PMID 30626089)
- Plant Oils inhibits the reaction [Neomycin results in increased expression of GADD45G mRNA] (PMID 30626089)
- [Vancomycin co-treated with Neomycin co-treated with Metronidazole] promotes the reaction [Zinc Oxide analog results in increased expression of GCLM protein] (PMID 36535435)
- [Vancomycin co-treated with Metronidazole co-treated with Ampicillin co-treated with Neomycin] inhibits the reaction [bisphenol A results in decreased expression of GPBAR1 protein] (PMID 37211107)
- [Neomycin co-treated with Ampicillin co-treated with Vancomycin co-treated with Metronidazole] inhibits the reaction [Cadmium results in increased expression of GPT protein] (PMID 35934034)
- [Sodium Selenite results in increased abundance of Selenium] inhibits the reaction [[Vancomycin co-treated with Neomycin co-treated with Ampicillin co-treated with Metronidazole co-treated with Amphotericin B] results in increased activity of GPT protein] (PMID 36464106)
- [Vancomycin co-treated with Neomycin co-treated with Ampicillin co-treated with Metronidazole co-treated with Amphotericin B] results in increased activity of GPT protein (PMID 36464106)
- [Vancomycin co-treated with Neomycin co-treated with Metronidazole] inhibits the reaction [elemicin results in increased activity of GPT protein] (PMID 34979169)
- [Sodium Selenite results in increased abundance of Selenium] inhibits the reaction [[Vancomycin co-treated with Neomycin co-treated with Ampicillin co-treated with Metronidazole co-treated with Amphotericin B] results in increased expression of HMGCR mRNA] (PMID 36464106)
- [Vancomycin co-treated with Neomycin co-treated with Ampicillin co-treated with Metronidazole co-treated with Amphotericin B] results in increased expression of HMGCR mRNA (PMID 36464106)
- [Vancomycin co-treated with Neomycin co-treated with Metronidazole] promotes the reaction [Zinc Oxide analog results in increased expression of HMOX1 protein] (PMID 36535435)
- [Vancomycin co-treated with Neomycin co-treated with Metronidazole] promotes the reaction [Zinc Oxide results in increased expression of HTR4 mRNA] (PMID 36535435)
- [Vancomycin co-treated with Neomycin co-treated with Metronidazole] results in increased expression of HTR4 mRNA (PMID 36535435)
- [Metronidazole co-treated with Ampicillin co-treated with Neomycin] inhibits the reaction [bisphenol S results in increased expression of IL18 protein] (PMID 38908815)
- [Neomycin co-treated with Metronidazole co-treated with Ampicillin co-treated with Vancomycin] inhibits the reaction [Methamphetamine results in increased secretion of IL18 protein] (PMID 35390362)
- [Neomycin co-treated with Metronidazole co-treated with Ampicillin co-treated with Vancomycin] inhibits the reaction [Methamphetamine results in increased expression of and results in increased secretion of IL1B protein] (PMID 35390362)
- [Neomycin co-treated with Metronidazole co-treated with Ampicillin co-treated with Vancomycin] inhibits the reaction [Methamphetamine results in increased expression of IL1B mRNA] (PMID 35390362)
- [Vancomycin co-treated with Neomycin co-treated with Cilastatin, Imipenem Drug Combination] inhibits the reaction [Doxorubicin results in increased expression of IL1B protein] (PMID 32068018)
- [Vancomycin co-treated with Neomycin co-treated with Cilastatin, Imipenem Drug Combination] inhibits the reaction [Nanotubes, Carbon promotes the reaction [Doxorubicin results in increased expression of IL1B protein]] (PMID 32068018)
- [Ampicillin co-treated with Vancomycin co-treated with Neomycin co-treated with Metronidazole] inhibits the reaction [Dextran Sulfate results in increased expression of IL6 protein] (PMID 31442584)
- [Ampicillin co-treated with Vancomycin co-treated with Neomycin co-treated with Metronidazole] results in decreased expression of IL6 protein (PMID 31442584)
- Dextran Sulfate inhibits the reaction [[Ampicillin co-treated with Vancomycin co-treated with Neomycin co-treated with Metronidazole] results in decreased expression of IL6 protein] (PMID 31442584)
- 4-(9-(tetrahydrofuran-3-yl))-8-(2,4,6-trifluorophenylamino)-9H-purin-2-ylaminocyclohexan-1-ol inhibits the reaction [Neomycin results in increased phosphorylation of JUN protein] (PMID 39667535)
- FTI 277 inhibits the reaction [Neomycin results in increased phosphorylation of JUN protein] (PMID 39667535)
- NOL3 protein affects the reaction [Neomycin results in increased phosphorylation of JUN protein] (PMID 39667535)
- [Neomycin co-treated with Ampicillin co-treated with Vancomycin co-treated with Metronidazole] inhibits the reaction [Cadmium results in increased expression of KRT19 mRNA] (PMID 35934034)
- [Sodium Selenite results in increased abundance of Selenium] inhibits the reaction [[Vancomycin co-treated with Neomycin co-treated with Ampicillin co-treated with Metronidazole co-treated with Amphotericin B] results in increased expression of LDLR mRNA] (PMID 36464106)
- [Vancomycin co-treated with Neomycin co-treated with Ampicillin co-treated with Metronidazole co-treated with Amphotericin B] results in increased expression of LDLR mRNA (PMID 36464106)
- [Vancomycin co-treated with Neomycin co-treated with Metronidazole co-treated with elemicin] results in increased expression of LEP mRNA (PMID 34979169)
- [Sodium Selenite results in increased abundance of Selenium] inhibits the reaction [[Vancomycin co-treated with Neomycin co-treated with Ampicillin co-treated with Metronidazole co-treated with Amphotericin B] results in increased expression of LPIN1 mRNA] (PMID 36464106)
- [Vancomycin co-treated with Neomycin co-treated with Ampicillin co-treated with Metronidazole co-treated with Amphotericin B] results in increased expression of LPIN1 mRNA (PMID 36464106)
- peoniflorin inhibits the reaction [Neomycin results in increased expression of MAPK1 protein modified form] (PMID 29292089)
- peoniflorin inhibits the reaction [Neomycin results in increased expression of MAPK3 protein modified form] (PMID 29292089)
- [Vancomycin co-treated with Neomycin co-treated with Metronidazole] inhibits the reaction [elemicin results in increased expression of MLXIP mRNA] (PMID 34979169)
- Plant Oils inhibits the reaction [Neomycin results in decreased expression of MTHFD2 mRNA] (PMID 30626089)
- [Neomycin co-treated with Metronidazole co-treated with Ampicillin co-treated with Vancomycin] inhibits the reaction [Methamphetamine results in increased expression of MYD88 mRNA] (PMID 35390362)
- [Neomycin co-treated with Metronidazole co-treated with Ampicillin co-treated with Vancomycin] inhibits the reaction [Methamphetamine results in increased expression of MYD88 protein] (PMID 35390362)
- FTI 277 promotes the reaction [Neomycin results in decreased expression of NOL3 protein] (PMID 39667535)
- [Vancomycin co-treated with Neomycin co-treated with Cilastatin, Imipenem Drug Combination] inhibits the reaction [Doxorubicin results in increased expression of NOS2 mRNA] (PMID 32068018)
- [Vancomycin co-treated with Neomycin co-treated with Cilastatin, Imipenem Drug Combination] inhibits the reaction [Nanotubes, Carbon promotes the reaction [Doxorubicin results in increased expression of NOS2 mRNA]] (PMID 32068018)
- [Cephalothin co-treated with Neomycin] results in increased expression of NPC1L1 mRNA (PMID 24657338)
- [Vancomycin co-treated with Metronidazole co-treated with Ampicillin co-treated with Neomycin] inhibits the reaction [bisphenol A results in decreased expression of NR0B2 protein] (PMID 37211107)
- [Neomycin co-treated with Ampicillin co-treated with Vancomycin co-treated with Metronidazole] inhibits the reaction [Cadmium results in decreased expression of NR1H4 mRNA] (PMID 35934034)
- [Vancomycin co-treated with Metronidazole co-treated with Ampicillin co-treated with Neomycin] inhibits the reaction [bisphenol A results in decreased expression of NR1H4 protein] (PMID 37211107)
- [Cephalothin co-treated with Neomycin] results in increased expression of NR5A2 mRNA (PMID 24657338)
- [Neomycin co-treated with Metronidazole co-treated with Ampicillin co-treated with Vancomycin] inhibits the reaction [Methamphetamine results in decreased expression of OCLN mRNA] (PMID 35390362)
- [Neomycin co-treated with Metronidazole co-treated with Ampicillin co-treated with Vancomycin] inhibits the reaction [Methamphetamine results in decreased expression of OCLN protein] (PMID 35390362)
- Plant Oils inhibits the reaction [Neomycin results in decreased expression of PSAT1 mRNA] (PMID 30626089)
